MNXR117265: neral lyase

Reaction: neral + H2O = sulcatone + acetaldehyde
Mass and charge balanced.
Compounds:
- neral (MNXM1368414; chebi:29020), C10H16O, charge 0, SMILES CC(C)=CCC/C(C)=C\C=O
- H2O (WATER; mnx:WATER), H2O, charge 0, SMILES [H]O[H]
- sulcatone (MNXM2867; chebi:16310), C8H14O, charge 0, SMILES CC(=O)CCC=C(C)C
- acetaldehyde (MNXM75; chebi:15343), C2H4O, charge 0, SMILES CC=O

The same reaction in each source database:
- MetaCyc RXN-11972: neral + H2O => sulcatone + acetaldehyde
- ModelSEED rxn22281 (neral lyase; RXN-11972.c): H2O + Neral = Acetaldehyde + Sulcatone
